SLC7A6: pathway-derived functional interactions
Reactome functional interaction network. Organism: Homo sapiens.

- SLC7A6 is functionally linked, without direction, to [same complex, shared input] BSG.
- SLC7A6 is functionally linked, without direction, to [same complex] SLC3A2.